thiamine diphosphate salvage V

Organism: Escherichia coli K-12 MG1655
Source: EcoCyc 27.1

Identifier: PWY-8457
Synonyms: thiamin salvage V
Pathway class: Thiamin Salvage
Linked pathways: 5-(2-hydroxyethyl)-4-methyl-1,3-thiazole-2-carboxylate -> salvage

Steps:
1. ATP + 5-(2-hydroxyethyl)-4-methyl-1,3-thiazole-2-carboxylate => 2-(2-carboxy-4-methylthiazol-5-yl)ethyl phosphate + ADP + H+ (EC 2.7.1.50; RXN-23965)
   enzyme: 5-(2-hydroxyethyl)-4-methyl-1,3-thiazole-2-carboxylate kinase, encoded by thiM (b2104); evidence: experimental, PMID 29654239. Note: Studies with marine picophytoplankton has ve shown that the organisms can use 5-(2-hydroxyethyl)-4-methyl-1,3-thiazole-2-carboxylate (cHET) for the synthesis of thiamine diphosphate, but only in the presence of intact thiM gene, indicating that ThiM catalyzes the phosphorylation of 5-(2-hydroxyethyl)-4-methyl-1,3-thiazole-2-carboxylate to 2-(2-carboxy-4-methylthiazol-5-yl)ethyl phosphate [PMID 29654239].  Experiments with an E. coli mutant lacking thiG (the enzyme that synthesizes the thiazole precursor of thiamine diphosphate during de novo biosynthesis) showed that the bacterium can use low concentrations of exogenous cHET as the source of the thiazole component. Unlike the better characterized substrate 5-(2-hydroxyethyl)-4-methylthiazole, which is required at concentration of >100 nM, cHET could support growth even at subpicomolar concentrations, about 1 million times lower [PMID 29654239].
2. 2-(2-carboxy-4-methylthiazol-5-yl)ethyl phosphate + 4-amino-2-methyl-5-(diphosphomethyl)pyrimidine + 2 H+ => thiamine phosphate + CO2 + diphosphate (EC 2.5.1.3; RXN-12610)
   enzyme: thiamine phosphate synthase, encoded by thiE (b3993); evidence: experimental, PMID 29654239. Note: Growth of a ΔthiE mutant with 5-(2-hydroxyethyl)-4-methyl-1,3-thiazole-2-carboxylate (cHET) showed that this compound can serve as a precursor for thiamine diphosphate biosynthesis. The compound is first phosphorylated to 2-(2-carboxy-4-methylthiazol-5-yl)ethyl phosphate (cHET-P), which serves as an excellent substrate for thiamine phosphate synthase. In fact, cHET supported growth at picomolar concentrations, while HET was required at about 1 million fold higher concentration [PMID 29654239].
3. thiamine phosphate + ATP => thiamine diphosphate + ADP (EC 2.7.4.16; THI-P-KIN-RXN)
   enzyme: thiamine monophosphate kinase, encoded by thiL (b0417); cofactors: Mg2+; activated by K+, Rb+ (allosteric), ammonium; inhibited by ADP, N-ethylmaleimide, diphosphate, AMP (noncompetitive), pyrithiamine phosphate (competitive), p-chloromercuribenzoate, EDTA; Km ATP 270 µM, thiamine phosphate 11 µM; evidence: experimental, PMID 6284709, 4567662

Genes (3): thiM, thiE, thiL
